Ortholog: multipile epidermal growth factor-like domains protein 8
KEGG ortholog K23664
Symbol: MEGF8

Pathways:
- Hedgehog signaling pathway (map04340)

Diseases:
- Carpenter syndrome (H01888)

Genes in model organisms:
- Homo sapiens (human): MEGF8
- Mus musculus (house mouse): Megf8
- Drosophila melanogaster (fruit fly): Megf8
- Rattus norvegicus (rat): Megf8
- Danio rerio (zebrafish): megf8

References:
- Nakayama M et al. Identification of high-molecular-weight proteins with multiple EGF-like motifs by motif-trap screening. Genomics 51:27-34 (1998) PMID:9693030
